Automatic matches of the figure's words to Homo sapiens gene names (unchecked): KAT2B, SMARCA5, MECP2, CENPK, MYF5, STAG2, BAK1, PER3, GADD45A, CHD9, CLOCK, SUV39H2, PDS5B, RHOB, NR1D2, RBBP7, MEF2D, SP1, ZWINT, MED26, SETD2, PRKCH, ATAD2, MAP2K4, PTEN, EP300, PER2, RAD21, SP3, ITSN2, MED13, ARID4A, SIRT1, PPARG, PAFAH1B1, PRKCD, MAPK3, CBL, CRY2, TAOK1, NFIL3, HIF1A, SUCNR1, ADCY1, GNB2, INSR, GATA3, CDK19, RPS6KA2, ADIPOQ, TCF3, S1PR3, PLCB1, DYNC1H1, FOXO1, FOS, SMAD6, GNAQ, GRPR, RGS1, GATA2, SGK1, IKZF1, TUBB4A, SMAD3, RGS18, LPAR4, TUBGCP5, MAPK9, JUN, ACVR2A, ADRA1B, ATF3, RGMB, GPR55, PTAFR, QRFPR, DUSP10, CDKN1A, CAV1, PTPN1, RALA, MAP2K1, MAP3K1, ETS1, FZD4, NRAS, ETS2, HMMR, VDI, MAP3K2, RAF1, RAP1B, ITGB2, FZD7, BAP1, PLK4, IQGAP3, PAK4, SFRP1, TBPL1, FZD5, FKBP1A, MYBL2, BATF, RHOBTB3, RND1, RICTOR, HTR4, BTRC, FBXW11, ADM, HGF, SMG1, PPP2CA, RAP2C, AKT3, AXIN1, PRKG1, APP, CALCA, BMP2, CCND2, CACNB4, NOTCH1, TNF, CRYZ, BHLHE40, PER1, BMPR1B, YWHAG, YES1, CASR, CACNB2, SNAI1, RND3, ROCK2, DNM1L, MAK16, CACNA1D, MAP2K6, SH3PXD2B, DDX5, CARM1, PPM1D, DDX17, FBL, EPHA4, MYO5B, IMP3, NFATC1, RAC1, LEF1, NR1D1, CXCL9, CBX4, IQGAP1, ZAN, PPP2R5A, DUSP1, ETV6, EPHB2

Caption: (A) Module 1; (B) the enriched pathways of module 1; (C) module 2; (D) the enriched pathways of module 2; (E) module 3; (F) the enriched pathways of module 3. The rectangle in brown, pink and red represent the genes in high FDR signaling pathway in each module, respectively.
Paper: Analysis of miRNA expression profiles in the liver of ClockΔ19 mutant mice. Yanli Wang, et al. PeerJ. 2019;7:e8119. PMC6885354, Figure 4
Pathway figure: Analysis of miRNA expression profiles in the liver of Clock-delta19 mutant mice.
